Reaction: 2,4-dinitroanisole + H2O = H(+) + 2,4-dinitrophenol + methanol
Mass and charge balanced.
Compounds:
- 2,4-dinitroanisole (MNXM146492; chebi:84559), C7H6N2O5, charge 0, SMILES COC1=CC=C([N+](=O)[O-])C=C1[N+](=O)[O-]
- H2O (WATER; mnx:WATER), H2O, charge 0, SMILES [H]O[H]
- H(+) (MNXM1; mnx:PROTON), H, charge 1, SMILES [H+]
- 2,4-dinitrophenol (MNXM34532; chebi:84561), C6H3N2O5, charge -1, SMILES O=[N+]([O-])C1=CC=C([O-])C([N+](=O)[O-])=C1
- methanol (MNXM729799; chebi:17790), CH4O, charge 0, SMILES [H]OC([H])([H])[H]

The same reaction in each source database:
- KEGG: 2,4-Dinitroanisole + H2O <=> Methanol + 2,4-Dinitrophenol
- MetaCyc: 2,4-dinitroanisole + H2O => 2,4-dinitrophenol + methanol + H+
- Rhea: 2,4-dinitroanisole + H2O = 2,4-dinitrophenol + methanol + H(+)
- ModelSEED: H2O + 1-methoxy-2,4-dinitrobenzene = H+ + Methanol + 2,4-Dinitrophenol

Names: 2,4-dinitroanisole hydrolase; 2,4-dinitroanisole O-demethylase
EC numbers: 3.3.2.14 (2,4-dinitroanisole O-demethylase)
Source identifiers: KEGG R11189, MetaCyc RXN-16303, Rhea 44636, ModelSEED rxn44896
MetaNetX MNXR114487
